MNXR143501: UDPglucose:phosphopolyprenol D-glucosyltransferase

Reaction: UDP (MNXM1102128) + H(+) (MNXM1) + Polyprenylphosphate-glucose (MNXM740190) = UDP-alpha-D-glucose (MNXM1364019) + polyprenol phosphate (MNXM731875)
Mass and charge balanced.
Compounds:
- UDP (MNXM1102128; chebi:58223), C9H11N2O12P2, charge -3, SMILES O=C1C=CN([C@@H]2O[C@H](COP(=O)([O-])OP(=O)([O-])[O-])[C@@H](O)[C@H]2O)C(=O)N1
- H(+) (MNXM1; mnx:PROTON), H, charge 1, SMILES [H+]
- Polyprenylphosphate-glucose (MNXM740190; keggC:C03799), C16H29O9P, charge 0, SMILES CC(C)=CCC/C(C)=C/COP(=O)(O)O[C@@H]1O[C@H](CO)[C@@H](O)[C@H](O)[C@H]1O
- UDP-alpha-D-glucose (MNXM1364019; chebi:58885), C15H22N2O17P2, charge -2, SMILES O=C1C=CN([C@@H]2O[C@H](COP(=O)([O-])OP(=O)([O-])O[C@H]3O[C@H](CO)[C@@H](O)[C@H](O)[C@H]3O)[C@@H](O)[C@H]2O)C(=O)N1
- polyprenol phosphate (MNXM731875; chebi:16460), C10H19O4P, charge 0, SMILES CC(C)=CCC/C(C)=C/COP(=O)(O)O
EC numbers: 2.4.1.78 (phosphopolyprenol glucosyltransferase)

The same reaction in each source database:
- KEGG R03190 (UDPglucose:phosphopolyprenol D-glucosyltransferase): UDP-glucose + Polyprenyl phosphate <=> UDP + Polyprenylphosphate-glucose
